(1R,6S)-1,6-dihydroxy-4-methylcyclohexa-2,4-diene-1-carboxylate (cpd40044) in ModelSEED biochemistry

formula C8H9O4, charge -1; SMILES CC1=C[C@H](O)[C@@](O)(C(=O)[O-])C=C1; InChIKey KWQSYZVAOWYCNP-POYBYMJQSA-M

ChEBI 58768

Consumed in:
- NADP + (1R,6S)-1,6-dihydroxy-4-methylcyclohexa-2,4-diene-1-carboxylate => NADPH + CO2 + 4-Methylcatechol (rxn49606)
- NAD + (1R,6S)-1,6-dihydroxy-4-methylcyclohexa-2,4-diene-1-carboxylate => NADH + CO2 + 4-Methylcatechol (rxn49607)